A drug

Properties:
Formula: C29H24Cl2N2O7S
Exact mass: 614.0681
Mol weight: 615.48

Efficacy:
Anti-inflammatory, Lymphocyte function-associated antigen-1 antagonist

Diseases:
Dry eye desease

Targets:
ITGAL (CD11A)

Pathways of the targets:
Rap1 signaling pathway (hsa04015)
Cell adhesion molecule (CAM) interaction (hsa04514)
Natural killer cell mediated cytotoxicity (hsa04650)
Leukocyte transendothelial migration (hsa04670)
Regulation of actin cytoskeleton (hsa04810)

Name of this drug: Lifitegrast (USAN/INN)
KEGG drug D10374
Also called: Xiidra (TN)

Classification:
Anatomical Therapeutic Chemical (ATC) classification > S SENSORY ORGANS > S01 OPHTHALMOLOGICALS > S01X OTHER OPHTHALMOLOGICALS > S01XA Other ophthalmologicals > S01XA25 Lifitegrast
USP drug classification > Ophthalmic Agents > Ophthalmic Agents, Other > Lifitegrast
Target-based classification of drugs > Cell surface molecules and ligands > Cell adhesion molecules: other families > Integrins > ITGAL (CD11A)
New drug approvals in the USA [br08319.html] > New molecular entities and new therapeutic biological products
New drug approvals in the USA, Europe and Japan [br08328.html] > Approval dates by FDA, EMA and PMDA

Comment:
Treatment of ocular inflammatory diseases
ATC code: S01XA25
Chemical structure group: DG01389
Product (DG01389): D10374<US>

Cross-references:
CAS: 1025967-78-5
PubChem: 172232467
